3-Chloroacrylic acid degradation (pae00641)

Organism: Pseudomonas aeruginosa PAO1
Source: PAMDB

Metabolites
Aldehyde; Hydrogen ion; NAD; NADH